Candidate Homo sapiens genes, from OCR of the figure and alias matching: STAT3, TNF, IL6

Caption: Lipid-poor apoA-I or its mimetic peptides bind directly to ABCA1 or a closely associated protein (step 1) that rapidly stimulates JAK2 autophosphorylation (step 2). The activated JAK2 then has two distinct effects on the cells. First, it recruit and/or dissociate ABCA1 partner proteins and causes confirmation change of ABCA1, thus enhancing apoA-I binding to ABCA1 (step 3) and lipid removal from the cells (step 4). Second, it generates STAT3 docking sites and activates STAT3 (step 5), which promotes translocation of STAT3 to the nucleus (step 6) where it regulates transcription of proteins that repress inflammatory processes (step 7). P: Phosphorylated.
Paper: Regulation of ABCA1 Functions by Signaling Pathways. Yuhua Liu, et al. Biochim Biophys Acta. ;1821(3):522-529. PMC3243790, F1
Pathway figure: Regulation of ABCA1 Functions by Signaling Pathways
